Possible Homo sapiens genes, matched automatically to the figure's text: TSC1, TSC2, EIF4B, EIF4E

Caption: The proposed signaling pathway in zein peptides-treated C2C12 cells
Paper: Zein-Derived Peptides from Corn Promote the Proliferation of C2C12 Myoblasts via Crosstalk of mTORC1 and mTORC2 Signaling Pathways. Mohammad Sadiq Amin, et al. Foods. 2024 Mar;13(6). PMC10970237, F5
Pathway figure: Zein-Derived Peptides from Corn Promote the Proliferation of C2C12 Myoblasts via Crosstalk of mTORC1 and mTORC2 Signaling Pathways
